G-protein—coupled receptors, hedgehog signaling and primary cilia
G-protein—coupled receptors, hedgehog signaling and primary cilia. Saikat Mukhopadhyay, et al. Semin Cell Dev Biol. ;0:63-72. PMC4130902, F1

A model for Hh signaling in the absence (left) or presence (right) of Shh. In the absence of Hh ligands, PKA phosphorylates the Gli proteins (red circles) and initiates their processing to repressor forms (GliR) in a cilia-dependent manner. Gli3R suppresses target genes upon nuclear translocation. Upon binding of Shh with Ptch1, Ptch1 is removed from cilia, and Smo activation results in its accumulation in cilia and the consequent decrease in PKA activity towards the Gli proteins. The recently described Efcab7-Iqce module anchors the Evc-Evc2 complex in a signaling microdomain at the base of cilia, transducing downstream signals for Smo-dependent Gli2 activation [, ]. Recent results with Efcab1/Iqce knockouts not inhibiting Gli3 processing but preventing Shh pathway activation [], and the Shh-dependent removal of Gpr161 from cilia () [] strongly suggest that the inhibition of Gli3 processing is uncoupled from Gli2 activation downstream of Smo. Gli proteins traffic through the cilia in a Gli-Sufu complex, and activation by Shh results in dissociation of Gli from SuFu, allowing them to enter the nucleus and activated target genes.

Automatic matches of the figure's words to Homo sapiens gene names (unchecked): SHH, GPR161, TULP3, GLI1
Automatic matches of the figure's words to Mus musculus gene names (unchecked): Shh, Gpr161, Tulp3, Gli1
